Pathway: lincomycin biosynthesis
Organism: Streptomyces lincolnensis

Class: Antibiotic biosynthesis

Member: L-dopa 2,3-dioxygenase, gene lmbB1, UniProt Q54354, EC 1.13.11.30
  L-dopa + O2 => 5-(L-alanin-3-yl)-2-hydroxy-cis,cis-muconate 6-semialdehyde + H(+) [RHEA:18465] PMID:15355345, PMID:18817745, PMID:24365644, PMID:31710815
  Cofactors: Fe(2+)
  Regulation: Activity is not inhibited by the aromatic amino acids L-tyrosine, L-phenylalanine and L-tryptophan when they are added in equimolar concentrations relative to the substrate L-dopa (PubMed:9531633). 3,4-dihydroxyphenylacetic acid is a competitive inhibitor (PubMed:18817745).
  Evidence for the pathway: experimental (PMID:9531633)
Member: L-tyrosine peroxygenase, gene lmbB2, UniProt Q54355, EC 1.11.2.6
  L-tyrosine + H2O2 => L-dopa + H2O [RHEA:63884] PMID:24324587, PMID:9531633
  Cofactors: heme b
  Function: Heme-containing peroxygenase involved in the biosynthesis of the antibiotic lincomycin A (PubMed:24324587, PubMed:9531633). It catalyzes the hydroxylation of L-tyrosine to L-dopa using hydrogen peroxide as an oxidant (PubMed:24324587). It can also catalyze the hydroxylation of L-tyrosine to L-dopa in the presence of (6R)-5,6,7,8-tetrahydro-L-biopterin (BH4) (PubMed:24324587).
  Evidence for the pathway: experimental (PMID:9531633)
Member: Lincomycin biosynthesis protein LmbN, gene lmbN, UniProt Q54367
